# HutC regulon

Organism: Salmonella typhimurium LT2
Source: RegPrecise 3
Regulator type: Transcription factor
Regulation mode: repressor
Size: 3 genes in 1 operons
Method: comparative genomics reconstruction; positions are relative to the first gene's start codon

Regulated operons:
Operon hutI-hutG2-hutC
  Site: ATAAATGTCTATACAACCCA at -43 (score 4.7)
  hutI (STM0787): Imidazolonepropionase (EC 3.5.2.7)
  hutG2 (STM0788): Formiminoglutamase (EC 3.5.3.8)
  hutC (STM0789): Histidine utilization repressor, GntR family

Biological process: Histidine utilization
Effector: cis-Urocanic acid
Regulator family: GntR/Others
Regulator locus tag: STM0789
Regulog: HutC - Enterobacteriales
